Text mining of the figure suggests these Homo sapiens genes: TAB1, TRAF6, TLR4, MYD88

Caption: Nuclear factor kappa B (NF-κB) is a pro-inflammatory cytokine triggering an inflammatory response via activation of transcription of genes for further pro-inflammatory proteins. Omega-3 fatty acids potentially exert their anti-inflammatory effect via toll-like receptor 4 (TLR4) pathway and G-protein coupled receptor 120 (GPR120) pathway to inhibit the NF-κB and consequently the inflammatory cascade.TAB, TGF-beta activated kinase; TAK, tat-associated kinase; IRAK, interleukin 1 receptor-associated kinase; TRAF6, tumor necrosis factor receptor associated factor 6; TRIAP, TP53 regulated inhibitor of apoptosis; MD2, myeloid differentiation factor 2.
Paper: Omega 3 Fatty Acids and COVID-19: A Comprehensive Review. Donald Hathaway, et al. Infect Chemother. 2020 Dec;52(4):478-495. PMC7779984, F2
Pathway figure: Omega 3 Fatty Acids and COVID-19: A Comprehensive Review
